Curated chemical-gene interactions, Comparative Toxicogenomics Database (part 22 of 24)
Organism: Homo sapiens

- [NOG protein co-treated with the compound co-treated with dorsomorphin co-treated with 4-(5-benzo(1,3)dioxol-5-yl-4-pyridin-2-yl-1H-imidazol-2-yl)benzamide] results in increased expression of RPS24 mRNA (PMID 27188386)
- [NOG protein co-treated with the compound co-treated with dorsomorphin co-treated with 4-(5-benzo(1,3)dioxol-5-yl-4-pyridin-2-yl-1H-imidazol-2-yl)benzamide] results in increased expression of RPS27L mRNA (PMID 27188386)
- [NOG protein co-treated with the compound co-treated with dorsomorphin co-treated with 4-(5-benzo(1,3)dioxol-5-yl-4-pyridin-2-yl-1H-imidazol-2-yl)benzamide] results in increased expression of RPS6KA2 mRNA (PMID 27188386)
- [NOG protein co-treated with the compound co-treated with dorsomorphin co-treated with 4-(5-benzo(1,3)dioxol-5-yl-4-pyridin-2-yl-1H-imidazol-2-yl)benzamide] results in increased expression of RRAGC mRNA (PMID 27188386)
- [NOG protein co-treated with the compound co-treated with dorsomorphin co-treated with 4-(5-benzo(1,3)dioxol-5-yl-4-pyridin-2-yl-1H-imidazol-2-yl)benzamide] results in increased expression of RRM2B mRNA (PMID 27188386)
- [NOG protein co-treated with the compound co-treated with dorsomorphin co-treated with 4-(5-benzo(1,3)dioxol-5-yl-4-pyridin-2-yl-1H-imidazol-2-yl)benzamide] results in increased expression of RRN3P3 mRNA (PMID 27188386)
- [NOG protein co-treated with the compound co-treated with dorsomorphin co-treated with 4-(5-benzo(1,3)dioxol-5-yl-4-pyridin-2-yl-1H-imidazol-2-yl)benzamide] results in increased expression of RTL5 mRNA (PMID 27188386)
- [NOG protein co-treated with the compound co-treated with dorsomorphin co-treated with 4-(5-benzo(1,3)dioxol-5-yl-4-pyridin-2-yl-1H-imidazol-2-yl)benzamide] results in increased expression of RTN4 mRNA (PMID 27188386)
- [NOG protein co-treated with the compound co-treated with dorsomorphin co-treated with 4-(5-benzo(1,3)dioxol-5-yl-4-pyridin-2-yl-1H-imidazol-2-yl)benzamide] results in increased expression of RUBCNL mRNA (PMID 27188386)
- [NOG protein co-treated with the compound co-treated with dorsomorphin co-treated with 4-(5-benzo(1,3)dioxol-5-yl-4-pyridin-2-yl-1H-imidazol-2-yl)benzamide] results in increased expression of RUFY2 mRNA (PMID 27188386)
- [NOG protein co-treated with the compound co-treated with dorsomorphin co-treated with 4-(5-benzo(1,3)dioxol-5-yl-4-pyridin-2-yl-1H-imidazol-2-yl)benzamide] results in increased expression of RUNX1T1 mRNA (PMID 27188386)
- [NOG protein co-treated with the compound co-treated with dorsomorphin co-treated with 4-(5-benzo(1,3)dioxol-5-yl-4-pyridin-2-yl-1H-imidazol-2-yl)benzamide] results in increased expression of RUNX2 mRNA (PMID 27188386)
- [NOG protein co-treated with the compound co-treated with dorsomorphin co-treated with 4-(5-benzo(1,3)dioxol-5-yl-4-pyridin-2-yl-1H-imidazol-2-yl)benzamide] results in increased expression of S100A10 mRNA (PMID 27188386)
- [NOG protein co-treated with the compound co-treated with dorsomorphin co-treated with 4-(5-benzo(1,3)dioxol-5-yl-4-pyridin-2-yl-1H-imidazol-2-yl)benzamide] results in increased expression of S100A11 mRNA (PMID 27188386)
- [NOG protein co-treated with the compound co-treated with dorsomorphin co-treated with 4-(5-benzo(1,3)dioxol-5-yl-4-pyridin-2-yl-1H-imidazol-2-yl)benzamide] results in increased expression of S100A14 mRNA (PMID 27188386)
- [NOG protein co-treated with the compound co-treated with dorsomorphin co-treated with 4-(5-benzo(1,3)dioxol-5-yl-4-pyridin-2-yl-1H-imidazol-2-yl)benzamide] results in increased expression of S100A6 mRNA (PMID 27188386)
- [NOG protein co-treated with the compound co-treated with dorsomorphin co-treated with 4-(5-benzo(1,3)dioxol-5-yl-4-pyridin-2-yl-1H-imidazol-2-yl)benzamide] results in increased expression of SAMD4A mRNA (PMID 27188386)
- [NOG protein co-treated with the compound co-treated with dorsomorphin co-treated with 4-(5-benzo(1,3)dioxol-5-yl-4-pyridin-2-yl-1H-imidazol-2-yl)benzamide] results in increased expression of SAMD5 mRNA (PMID 27188386)
- [NOG protein co-treated with the compound co-treated with dorsomorphin co-treated with 4-(5-benzo(1,3)dioxol-5-yl-4-pyridin-2-yl-1H-imidazol-2-yl)benzamide] results in increased expression of SAR1B mRNA (PMID 27188386)
- [NOG protein co-treated with the compound co-treated with dorsomorphin co-treated with 4-(5-benzo(1,3)dioxol-5-yl-4-pyridin-2-yl-1H-imidazol-2-yl)benzamide] results in increased expression of SAT1 mRNA (PMID 27188386)
- [NOG protein co-treated with the compound co-treated with dorsomorphin co-treated with 4-(5-benzo(1,3)dioxol-5-yl-4-pyridin-2-yl-1H-imidazol-2-yl)benzamide] results in increased expression of SBF2 mRNA (PMID 27188386)
- [NOG protein co-treated with the compound co-treated with dorsomorphin co-treated with 4-(5-benzo(1,3)dioxol-5-yl-4-pyridin-2-yl-1H-imidazol-2-yl)benzamide] results in increased expression of SC5D mRNA (PMID 27188386)
- [NOG protein co-treated with the compound co-treated with dorsomorphin co-treated with 4-(5-benzo(1,3)dioxol-5-yl-4-pyridin-2-yl-1H-imidazol-2-yl)benzamide] results in increased expression of SCEL mRNA (PMID 27188386)
- [NOG protein co-treated with the compound co-treated with dorsomorphin co-treated with 4-(5-benzo(1,3)dioxol-5-yl-4-pyridin-2-yl-1H-imidazol-2-yl)benzamide] results in increased expression of SCIN mRNA (PMID 27188386)
- [NOG protein co-treated with the compound co-treated with dorsomorphin co-treated with 4-(5-benzo(1,3)dioxol-5-yl-4-pyridin-2-yl-1H-imidazol-2-yl)benzamide] results in increased expression of SCN2A mRNA (PMID 27188386)
- [NOG protein co-treated with the compound co-treated with dorsomorphin co-treated with 4-(5-benzo(1,3)dioxol-5-yl-4-pyridin-2-yl-1H-imidazol-2-yl)benzamide] results in increased expression of SCNN1A mRNA (PMID 27188386)
- [NOG protein co-treated with the compound co-treated with dorsomorphin co-treated with 4-(5-benzo(1,3)dioxol-5-yl-4-pyridin-2-yl-1H-imidazol-2-yl)benzamide] results in increased expression of SDC2 mRNA (PMID 27188386)
- [NOG protein co-treated with the compound co-treated with dorsomorphin co-treated with 4-(5-benzo(1,3)dioxol-5-yl-4-pyridin-2-yl-1H-imidazol-2-yl)benzamide] results in increased expression of SDC4 mRNA (PMID 27188386)
- [NOG protein co-treated with the compound co-treated with dorsomorphin co-treated with 4-(5-benzo(1,3)dioxol-5-yl-4-pyridin-2-yl-1H-imidazol-2-yl)benzamide] results in increased expression of SDK1 mRNA (PMID 27188386)
- [NOG protein co-treated with the compound co-treated with dorsomorphin co-treated with 4-(5-benzo(1,3)dioxol-5-yl-4-pyridin-2-yl-1H-imidazol-2-yl)benzamide] results in increased expression of SEC24D mRNA (PMID 27188386)
- [NOG protein co-treated with the compound co-treated with dorsomorphin co-treated with 4-(5-benzo(1,3)dioxol-5-yl-4-pyridin-2-yl-1H-imidazol-2-yl)benzamide] results in increased expression of SEC31A mRNA (PMID 27188386)
- [NOG protein co-treated with the compound co-treated with dorsomorphin co-treated with 4-(5-benzo(1,3)dioxol-5-yl-4-pyridin-2-yl-1H-imidazol-2-yl)benzamide] results in increased expression of SEC61A1 mRNA (PMID 27188386)
- [NOG protein co-treated with the compound co-treated with dorsomorphin co-treated with 4-(5-benzo(1,3)dioxol-5-yl-4-pyridin-2-yl-1H-imidazol-2-yl)benzamide] results in increased expression of SELENOI mRNA (PMID 27188386)
- [NOG protein co-treated with the compound co-treated with dorsomorphin co-treated with 4-(5-benzo(1,3)dioxol-5-yl-4-pyridin-2-yl-1H-imidazol-2-yl)benzamide] results in increased expression of SELENOP mRNA (PMID 27188386)
- [NOG protein co-treated with the compound co-treated with dorsomorphin co-treated with 4-(5-benzo(1,3)dioxol-5-yl-4-pyridin-2-yl-1H-imidazol-2-yl)benzamide] results in increased expression of SEMA3C mRNA (PMID 27188386)
- [NOG protein co-treated with the compound co-treated with dorsomorphin co-treated with 4-(5-benzo(1,3)dioxol-5-yl-4-pyridin-2-yl-1H-imidazol-2-yl)benzamide] results in increased expression of SEMA3E mRNA (PMID 27188386)
- [NOG protein co-treated with the compound co-treated with dorsomorphin co-treated with 4-(5-benzo(1,3)dioxol-5-yl-4-pyridin-2-yl-1H-imidazol-2-yl)benzamide] results in increased expression of SEMA6A mRNA (PMID 27188386)
- [NOG protein co-treated with the compound co-treated with dorsomorphin co-treated with 4-(5-benzo(1,3)dioxol-5-yl-4-pyridin-2-yl-1H-imidazol-2-yl)benzamide] results in increased expression of SEPTIN11 mRNA (PMID 27188386)
- [NOG protein co-treated with the compound co-treated with dorsomorphin co-treated with 4-(5-benzo(1,3)dioxol-5-yl-4-pyridin-2-yl-1H-imidazol-2-yl)benzamide] results in increased expression of SERPINB2 mRNA (PMID 27188386)
- [NOG protein co-treated with the compound co-treated with dorsomorphin co-treated with 4-(5-benzo(1,3)dioxol-5-yl-4-pyridin-2-yl-1H-imidazol-2-yl)benzamide] results in increased expression of SERPINB6 mRNA (PMID 27188386)
- [NOG protein co-treated with the compound co-treated with dorsomorphin co-treated with 4-(5-benzo(1,3)dioxol-5-yl-4-pyridin-2-yl-1H-imidazol-2-yl)benzamide] results in increased expression of SERPINB9 mRNA (PMID 27188386)
- [NOG protein co-treated with the compound co-treated with dorsomorphin co-treated with 4-(5-benzo(1,3)dioxol-5-yl-4-pyridin-2-yl-1H-imidazol-2-yl)benzamide] results in increased expression of SERPINE1 mRNA (PMID 27188386)
- [NOG protein co-treated with the compound co-treated with dorsomorphin co-treated with 4-(5-benzo(1,3)dioxol-5-yl-4-pyridin-2-yl-1H-imidazol-2-yl)benzamide] results in increased expression of SERPINE2 mRNA (PMID 27188386)
- [NOG protein co-treated with the compound co-treated with dorsomorphin co-treated with 4-(5-benzo(1,3)dioxol-5-yl-4-pyridin-2-yl-1H-imidazol-2-yl)benzamide] results in increased expression of SERPINI1 mRNA (PMID 27188386)
- [NOG protein co-treated with the compound co-treated with dorsomorphin co-treated with 4-(5-benzo(1,3)dioxol-5-yl-4-pyridin-2-yl-1H-imidazol-2-yl)benzamide] results in increased expression of SERTAD2 mRNA (PMID 27188386)
- [NOG protein co-treated with the compound co-treated with dorsomorphin co-treated with 4-(5-benzo(1,3)dioxol-5-yl-4-pyridin-2-yl-1H-imidazol-2-yl)benzamide] results in increased expression of SESN2 mRNA (PMID 27188386)
- [NOG protein co-treated with the compound co-treated with dorsomorphin co-treated with 4-(5-benzo(1,3)dioxol-5-yl-4-pyridin-2-yl-1H-imidazol-2-yl)benzamide] results in increased expression of SETD7 mRNA (PMID 27188386)
- [NOG protein co-treated with the compound co-treated with dorsomorphin co-treated with 4-(5-benzo(1,3)dioxol-5-yl-4-pyridin-2-yl-1H-imidazol-2-yl)benzamide] results in increased expression of SFMBT2 mRNA (PMID 27188386)
- [NOG protein co-treated with the compound co-treated with dorsomorphin co-treated with 4-(5-benzo(1,3)dioxol-5-yl-4-pyridin-2-yl-1H-imidazol-2-yl)benzamide] results in increased expression of SFN mRNA (PMID 27188386)
- [NOG protein co-treated with the compound co-treated with dorsomorphin co-treated with 4-(5-benzo(1,3)dioxol-5-yl-4-pyridin-2-yl-1H-imidazol-2-yl)benzamide] results in increased expression of SFRP4 mRNA (PMID 27188386)
- [NOG protein co-treated with the compound co-treated with dorsomorphin co-treated with 4-(5-benzo(1,3)dioxol-5-yl-4-pyridin-2-yl-1H-imidazol-2-yl)benzamide] results in increased expression of SFXN3 mRNA (PMID 27188386)
- [NOG protein co-treated with the compound co-treated with dorsomorphin co-treated with 4-(5-benzo(1,3)dioxol-5-yl-4-pyridin-2-yl-1H-imidazol-2-yl)benzamide] results in increased expression of SFXN5 mRNA (PMID 27188386)
- [NOG protein co-treated with the compound co-treated with dorsomorphin co-treated with 4-(5-benzo(1,3)dioxol-5-yl-4-pyridin-2-yl-1H-imidazol-2-yl)benzamide] results in increased expression of SGK1 mRNA (PMID 27188386)
- [NOG protein co-treated with the compound co-treated with dorsomorphin co-treated with 4-(5-benzo(1,3)dioxol-5-yl-4-pyridin-2-yl-1H-imidazol-2-yl)benzamide] results in increased expression of SGK3 mRNA (PMID 27188386)
- [NOG protein co-treated with the compound co-treated with dorsomorphin co-treated with 4-(5-benzo(1,3)dioxol-5-yl-4-pyridin-2-yl-1H-imidazol-2-yl)benzamide] results in increased expression of SGMS1 mRNA (PMID 27188386)
- [NOG protein co-treated with the compound co-treated with dorsomorphin co-treated with 4-(5-benzo(1,3)dioxol-5-yl-4-pyridin-2-yl-1H-imidazol-2-yl)benzamide] results in increased expression of SH2D4A mRNA (PMID 27188386)
- [NOG protein co-treated with the compound co-treated with dorsomorphin co-treated with 4-(5-benzo(1,3)dioxol-5-yl-4-pyridin-2-yl-1H-imidazol-2-yl)benzamide] results in increased expression of SH3BP5 mRNA (PMID 27188386)
- [NOG protein co-treated with the compound co-treated with dorsomorphin co-treated with 4-(5-benzo(1,3)dioxol-5-yl-4-pyridin-2-yl-1H-imidazol-2-yl)benzamide] results in increased expression of SH3YL1 mRNA (PMID 27188386)
- [NOG protein co-treated with the compound co-treated with dorsomorphin co-treated with 4-(5-benzo(1,3)dioxol-5-yl-4-pyridin-2-yl-1H-imidazol-2-yl)benzamide] results in increased expression of SHB mRNA (PMID 27188386)
- [NOG protein co-treated with the compound co-treated with dorsomorphin co-treated with 4-(5-benzo(1,3)dioxol-5-yl-4-pyridin-2-yl-1H-imidazol-2-yl)benzamide] results in increased expression of SHC1 mRNA (PMID 27188386)
- [NOG protein co-treated with the compound co-treated with dorsomorphin co-treated with 4-(5-benzo(1,3)dioxol-5-yl-4-pyridin-2-yl-1H-imidazol-2-yl)benzamide] results in increased expression of SHISA9 mRNA (PMID 27188386)
- [NOG protein co-treated with the compound co-treated with dorsomorphin co-treated with 4-(5-benzo(1,3)dioxol-5-yl-4-pyridin-2-yl-1H-imidazol-2-yl)benzamide] results in increased expression of SHTN1 mRNA (PMID 27188386)
- [NOG protein co-treated with the compound co-treated with dorsomorphin co-treated with 4-(5-benzo(1,3)dioxol-5-yl-4-pyridin-2-yl-1H-imidazol-2-yl)benzamide] results in increased expression of SIK1 mRNA (PMID 27188386)
- [NOG protein co-treated with the compound co-treated with dorsomorphin co-treated with 4-(5-benzo(1,3)dioxol-5-yl-4-pyridin-2-yl-1H-imidazol-2-yl)benzamide] results in increased expression of SIK2 mRNA (PMID 27188386)
- [NOG protein co-treated with the compound co-treated with dorsomorphin co-treated with 4-(5-benzo(1,3)dioxol-5-yl-4-pyridin-2-yl-1H-imidazol-2-yl)benzamide] results in increased expression of SIPA1L2 mRNA (PMID 27188386)
- [NOG protein co-treated with the compound co-treated with dorsomorphin co-treated with 4-(5-benzo(1,3)dioxol-5-yl-4-pyridin-2-yl-1H-imidazol-2-yl)benzamide] results in increased expression of SIX1 mRNA (PMID 27188386)
- [NOG protein co-treated with the compound co-treated with dorsomorphin co-treated with 4-(5-benzo(1,3)dioxol-5-yl-4-pyridin-2-yl-1H-imidazol-2-yl)benzamide] results in increased expression of SKAP2 mRNA (PMID 27188386)
- [NOG protein co-treated with the compound co-treated with dorsomorphin co-treated with 4-(5-benzo(1,3)dioxol-5-yl-4-pyridin-2-yl-1H-imidazol-2-yl)benzamide] results in increased expression of SLC13A4 mRNA (PMID 27188386)
- [NOG protein co-treated with the compound co-treated with dorsomorphin co-treated with 4-(5-benzo(1,3)dioxol-5-yl-4-pyridin-2-yl-1H-imidazol-2-yl)benzamide] results in increased expression of SLC16A4 mRNA (PMID 27188386)
- [NOG protein co-treated with the compound co-treated with dorsomorphin co-treated with 4-(5-benzo(1,3)dioxol-5-yl-4-pyridin-2-yl-1H-imidazol-2-yl)benzamide] results in increased expression of SLC16A7 mRNA (PMID 27188386)
- [NOG protein co-treated with the compound co-treated with dorsomorphin co-treated with 4-(5-benzo(1,3)dioxol-5-yl-4-pyridin-2-yl-1H-imidazol-2-yl)benzamide] results in increased expression of SLC1A1 mRNA (PMID 27188386)
- [NOG protein co-treated with the compound co-treated with dorsomorphin co-treated with 4-(5-benzo(1,3)dioxol-5-yl-4-pyridin-2-yl-1H-imidazol-2-yl)benzamide] results in increased expression of SLC1A4 mRNA (PMID 27188386)
- [NOG protein co-treated with the compound co-treated with dorsomorphin co-treated with 4-(5-benzo(1,3)dioxol-5-yl-4-pyridin-2-yl-1H-imidazol-2-yl)benzamide] results in increased expression of SLC20A2 mRNA (PMID 27188386)
- [NOG protein co-treated with the compound co-treated with dorsomorphin co-treated with 4-(5-benzo(1,3)dioxol-5-yl-4-pyridin-2-yl-1H-imidazol-2-yl)benzamide] results in increased expression of SLC22A15 mRNA (PMID 27188386)
- [NOG protein co-treated with the compound co-treated with dorsomorphin co-treated with 4-(5-benzo(1,3)dioxol-5-yl-4-pyridin-2-yl-1H-imidazol-2-yl)benzamide] results in increased expression of SLC22A23 mRNA (PMID 27188386)
- [NOG protein co-treated with the compound co-treated with dorsomorphin co-treated with 4-(5-benzo(1,3)dioxol-5-yl-4-pyridin-2-yl-1H-imidazol-2-yl)benzamide] results in increased expression of SLC25A12 mRNA (PMID 27188386)
- [NOG protein co-treated with the compound co-treated with dorsomorphin co-treated with 4-(5-benzo(1,3)dioxol-5-yl-4-pyridin-2-yl-1H-imidazol-2-yl)benzamide] results in increased expression of SLC25A16 mRNA (PMID 27188386)
- [NOG protein co-treated with the compound co-treated with dorsomorphin co-treated with 4-(5-benzo(1,3)dioxol-5-yl-4-pyridin-2-yl-1H-imidazol-2-yl)benzamide] results in increased expression of SLC25A20 mRNA (PMID 27188386)
- [NOG protein co-treated with the compound co-treated with dorsomorphin co-treated with 4-(5-benzo(1,3)dioxol-5-yl-4-pyridin-2-yl-1H-imidazol-2-yl)benzamide] results in increased expression of SLC2A12 mRNA (PMID 27188386)
- [NOG protein co-treated with the compound co-treated with dorsomorphin co-treated with 4-(5-benzo(1,3)dioxol-5-yl-4-pyridin-2-yl-1H-imidazol-2-yl)benzamide] results in increased expression of SLC2A13 mRNA (PMID 27188386)
- [NOG protein co-treated with the compound co-treated with dorsomorphin co-treated with 4-(5-benzo(1,3)dioxol-5-yl-4-pyridin-2-yl-1H-imidazol-2-yl)benzamide] results in increased expression of SLC2A1 mRNA (PMID 27188386)
- [NOG protein co-treated with the compound co-treated with dorsomorphin co-treated with 4-(5-benzo(1,3)dioxol-5-yl-4-pyridin-2-yl-1H-imidazol-2-yl)benzamide] results in increased expression of SLC2A3 mRNA (PMID 27188386)
- [NOG protein co-treated with the compound co-treated with dorsomorphin co-treated with 4-(5-benzo(1,3)dioxol-5-yl-4-pyridin-2-yl-1H-imidazol-2-yl)benzamide] results in increased expression of SLC30A10 mRNA (PMID 27188386)
- [NOG protein co-treated with the compound co-treated with dorsomorphin co-treated with 4-(5-benzo(1,3)dioxol-5-yl-4-pyridin-2-yl-1H-imidazol-2-yl)benzamide] results in increased expression of SLC30A1 mRNA (PMID 27188386)
- [NOG protein co-treated with the compound co-treated with dorsomorphin co-treated with 4-(5-benzo(1,3)dioxol-5-yl-4-pyridin-2-yl-1H-imidazol-2-yl)benzamide] results in increased expression of SLC30A4 mRNA (PMID 27188386)
- [NOG protein co-treated with the compound co-treated with dorsomorphin co-treated with 4-(5-benzo(1,3)dioxol-5-yl-4-pyridin-2-yl-1H-imidazol-2-yl)benzamide] results in increased expression of SLC31A1 mRNA (PMID 27188386)
- [NOG protein co-treated with the compound co-treated with dorsomorphin co-treated with 4-(5-benzo(1,3)dioxol-5-yl-4-pyridin-2-yl-1H-imidazol-2-yl)benzamide] results in increased expression of SLC35B3 mRNA (PMID 27188386)
- [NOG protein co-treated with the compound co-treated with dorsomorphin co-treated with 4-(5-benzo(1,3)dioxol-5-yl-4-pyridin-2-yl-1H-imidazol-2-yl)benzamide] results in increased expression of SLC35D1 mRNA (PMID 27188386)
- [NOG protein co-treated with the compound co-treated with dorsomorphin co-treated with 4-(5-benzo(1,3)dioxol-5-yl-4-pyridin-2-yl-1H-imidazol-2-yl)benzamide] results in increased expression of SLC35F2 mRNA (PMID 27188386)
- [NOG protein co-treated with the compound co-treated with dorsomorphin co-treated with 4-(5-benzo(1,3)dioxol-5-yl-4-pyridin-2-yl-1H-imidazol-2-yl)benzamide] results in increased expression of SLC35F6 mRNA (PMID 27188386)
- [NOG protein co-treated with the compound co-treated with dorsomorphin co-treated with 4-(5-benzo(1,3)dioxol-5-yl-4-pyridin-2-yl-1H-imidazol-2-yl)benzamide] results in increased expression of SLC35G2 mRNA (PMID 27188386)
- [NOG protein co-treated with the compound co-treated with dorsomorphin co-treated with 4-(5-benzo(1,3)dioxol-5-yl-4-pyridin-2-yl-1H-imidazol-2-yl)benzamide] results in increased expression of SLC38A10 mRNA (PMID 27188386)
- [NOG protein co-treated with the compound co-treated with dorsomorphin co-treated with 4-(5-benzo(1,3)dioxol-5-yl-4-pyridin-2-yl-1H-imidazol-2-yl)benzamide] results in increased expression of SLC38A6 mRNA (PMID 27188386)
- [NOG protein co-treated with the compound co-treated with dorsomorphin co-treated with 4-(5-benzo(1,3)dioxol-5-yl-4-pyridin-2-yl-1H-imidazol-2-yl)benzamide] results in increased expression of SLC39A8 mRNA (PMID 27188386)
- [NOG protein co-treated with the compound co-treated with dorsomorphin co-treated with 4-(5-benzo(1,3)dioxol-5-yl-4-pyridin-2-yl-1H-imidazol-2-yl)benzamide] results in increased expression of SLC3A2 mRNA (PMID 27188386)
- [NOG protein co-treated with the compound co-treated with dorsomorphin co-treated with 4-(5-benzo(1,3)dioxol-5-yl-4-pyridin-2-yl-1H-imidazol-2-yl)benzamide] results in increased expression of SLC40A1 mRNA (PMID 27188386)
- [NOG protein co-treated with the compound co-treated with dorsomorphin co-treated with 4-(5-benzo(1,3)dioxol-5-yl-4-pyridin-2-yl-1H-imidazol-2-yl)benzamide] results in increased expression of SLC44A3 mRNA (PMID 27188386)
- [NOG protein co-treated with the compound co-treated with dorsomorphin co-treated with 4-(5-benzo(1,3)dioxol-5-yl-4-pyridin-2-yl-1H-imidazol-2-yl)benzamide] results in increased expression of SLC46A1 mRNA (PMID 27188386)
- [NOG protein co-treated with the compound co-treated with dorsomorphin co-treated with 4-(5-benzo(1,3)dioxol-5-yl-4-pyridin-2-yl-1H-imidazol-2-yl)benzamide] results in increased expression of SLC46A3 mRNA (PMID 27188386)
- [NOG protein co-treated with the compound co-treated with dorsomorphin co-treated with 4-(5-benzo(1,3)dioxol-5-yl-4-pyridin-2-yl-1H-imidazol-2-yl)benzamide] results in increased expression of SLC5A3 mRNA (PMID 27188386)
- [NOG protein co-treated with the compound co-treated with dorsomorphin co-treated with 4-(5-benzo(1,3)dioxol-5-yl-4-pyridin-2-yl-1H-imidazol-2-yl)benzamide] results in increased expression of SLC7A11 mRNA (PMID 27188386)
- [NOG protein co-treated with the compound co-treated with dorsomorphin co-treated with 4-(5-benzo(1,3)dioxol-5-yl-4-pyridin-2-yl-1H-imidazol-2-yl)benzamide] results in increased expression of SLC7A2 mRNA (PMID 27188386)
- [NOG protein co-treated with the compound co-treated with dorsomorphin co-treated with 4-(5-benzo(1,3)dioxol-5-yl-4-pyridin-2-yl-1H-imidazol-2-yl)benzamide] results in increased expression of SLC7A5 mRNA (PMID 27188386)
- [NOG protein co-treated with the compound co-treated with dorsomorphin co-treated with 4-(5-benzo(1,3)dioxol-5-yl-4-pyridin-2-yl-1H-imidazol-2-yl)benzamide] results in increased expression of SLC7A6 mRNA (PMID 27188386)
- [NOG protein co-treated with the compound co-treated with dorsomorphin co-treated with 4-(5-benzo(1,3)dioxol-5-yl-4-pyridin-2-yl-1H-imidazol-2-yl)benzamide] results in increased expression of SLC7A7 mRNA (PMID 27188386)
- [NOG protein co-treated with the compound co-treated with dorsomorphin co-treated with 4-(5-benzo(1,3)dioxol-5-yl-4-pyridin-2-yl-1H-imidazol-2-yl)benzamide] results in increased expression of SLC9D1 mRNA (PMID 27188386)
- [NOG protein co-treated with the compound co-treated with dorsomorphin co-treated with 4-(5-benzo(1,3)dioxol-5-yl-4-pyridin-2-yl-1H-imidazol-2-yl)benzamide] results in increased expression of SLCO4C1 mRNA (PMID 27188386)
- [NOG protein co-treated with the compound co-treated with dorsomorphin co-treated with 4-(5-benzo(1,3)dioxol-5-yl-4-pyridin-2-yl-1H-imidazol-2-yl)benzamide] results in increased expression of SLFN12 mRNA (PMID 27188386)
- [NOG protein co-treated with the compound co-treated with dorsomorphin co-treated with 4-(5-benzo(1,3)dioxol-5-yl-4-pyridin-2-yl-1H-imidazol-2-yl)benzamide] results in increased expression of SLFN5 mRNA (PMID 27188386)
- [NOG protein co-treated with the compound co-treated with dorsomorphin co-treated with 4-(5-benzo(1,3)dioxol-5-yl-4-pyridin-2-yl-1H-imidazol-2-yl)benzamide] results in increased expression of SLIT2 mRNA (PMID 27188386)
- [NOG protein co-treated with the compound co-treated with dorsomorphin co-treated with 4-(5-benzo(1,3)dioxol-5-yl-4-pyridin-2-yl-1H-imidazol-2-yl)benzamide] results in increased expression of SLIT3 mRNA (PMID 27188386)
- [NOG protein co-treated with the compound co-treated with dorsomorphin co-treated with 4-(5-benzo(1,3)dioxol-5-yl-4-pyridin-2-yl-1H-imidazol-2-yl)benzamide] results in increased expression of SLITRK3 mRNA (PMID 27188386)
- [NOG protein co-treated with the compound co-treated with dorsomorphin co-treated with 4-(5-benzo(1,3)dioxol-5-yl-4-pyridin-2-yl-1H-imidazol-2-yl)benzamide] results in increased expression of SMAD9 mRNA (PMID 27188386)
- [NOG protein co-treated with the compound co-treated with dorsomorphin co-treated with 4-(5-benzo(1,3)dioxol-5-yl-4-pyridin-2-yl-1H-imidazol-2-yl)benzamide] results in increased expression of SMAGP mRNA (PMID 27188386)
- [NOG protein co-treated with the compound co-treated with dorsomorphin co-treated with 4-(5-benzo(1,3)dioxol-5-yl-4-pyridin-2-yl-1H-imidazol-2-yl)benzamide] results in increased expression of SMARCA2 mRNA (PMID 27188386)
- [NOG protein co-treated with the compound co-treated with dorsomorphin co-treated with 4-(5-benzo(1,3)dioxol-5-yl-4-pyridin-2-yl-1H-imidazol-2-yl)benzamide] results in increased expression of SMOC2 mRNA (PMID 27188386)
- [NOG protein co-treated with the compound co-treated with dorsomorphin co-treated with 4-(5-benzo(1,3)dioxol-5-yl-4-pyridin-2-yl-1H-imidazol-2-yl)benzamide] results in increased expression of SMPDL3A mRNA (PMID 27188386)
- [NOG protein co-treated with the compound co-treated with dorsomorphin co-treated with 4-(5-benzo(1,3)dioxol-5-yl-4-pyridin-2-yl-1H-imidazol-2-yl)benzamide] results in increased expression of SMYD2 mRNA (PMID 27188386)
- [NOG protein co-treated with the compound co-treated with dorsomorphin co-treated with 4-(5-benzo(1,3)dioxol-5-yl-4-pyridin-2-yl-1H-imidazol-2-yl)benzamide] results in increased expression of SNAI2 mRNA (PMID 27188386)
- [NOG protein co-treated with the compound co-treated with dorsomorphin co-treated with 4-(5-benzo(1,3)dioxol-5-yl-4-pyridin-2-yl-1H-imidazol-2-yl)benzamide] results in increased expression of SNAP23 mRNA (PMID 27188386)
- [NOG protein co-treated with the compound co-treated with dorsomorphin co-treated with 4-(5-benzo(1,3)dioxol-5-yl-4-pyridin-2-yl-1H-imidazol-2-yl)benzamide] results in increased expression of SNAP25 mRNA (PMID 27188386)
- [NOG protein co-treated with the compound co-treated with dorsomorphin co-treated with 4-(5-benzo(1,3)dioxol-5-yl-4-pyridin-2-yl-1H-imidazol-2-yl)benzamide] results in increased expression of SNHG12 mRNA (PMID 27188386)
- [NOG protein co-treated with the compound co-treated with dorsomorphin co-treated with 4-(5-benzo(1,3)dioxol-5-yl-4-pyridin-2-yl-1H-imidazol-2-yl)benzamide] results in increased expression of SNX18 mRNA (PMID 27188386)
- [NOG protein co-treated with the compound co-treated with dorsomorphin co-treated with 4-(5-benzo(1,3)dioxol-5-yl-4-pyridin-2-yl-1H-imidazol-2-yl)benzamide] results in increased expression of SOCS2 mRNA (PMID 27188386)
- [NOG protein co-treated with the compound co-treated with dorsomorphin co-treated with 4-(5-benzo(1,3)dioxol-5-yl-4-pyridin-2-yl-1H-imidazol-2-yl)benzamide] results in increased expression of SOCS3 mRNA (PMID 27188386)
- [NOG protein co-treated with the compound co-treated with dorsomorphin co-treated with 4-(5-benzo(1,3)dioxol-5-yl-4-pyridin-2-yl-1H-imidazol-2-yl)benzamide] results in increased expression of SORBS2 mRNA (PMID 27188386)
- [NOG protein co-treated with the compound co-treated with dorsomorphin co-treated with 4-(5-benzo(1,3)dioxol-5-yl-4-pyridin-2-yl-1H-imidazol-2-yl)benzamide] results in increased expression of SOST mRNA (PMID 27188386)
- [NOG protein co-treated with the compound co-treated with dorsomorphin co-treated with 4-(5-benzo(1,3)dioxol-5-yl-4-pyridin-2-yl-1H-imidazol-2-yl)benzamide] results in increased expression of SOX17 mRNA (PMID 27188386)
- [NOG protein co-treated with the compound co-treated with dorsomorphin co-treated with 4-(5-benzo(1,3)dioxol-5-yl-4-pyridin-2-yl-1H-imidazol-2-yl)benzamide] results in increased expression of SP6 mRNA (PMID 27188386)
- [NOG protein co-treated with the compound co-treated with dorsomorphin co-treated with 4-(5-benzo(1,3)dioxol-5-yl-4-pyridin-2-yl-1H-imidazol-2-yl)benzamide] results in increased expression of SPAG1 mRNA (PMID 27188386)
- [NOG protein co-treated with the compound co-treated with dorsomorphin co-treated with 4-(5-benzo(1,3)dioxol-5-yl-4-pyridin-2-yl-1H-imidazol-2-yl)benzamide] results in increased expression of SPANXC mRNA (PMID 27188386)

Compound: Phenylmercuric Acetate (MeSH D010662)
